Curated chemical-gene interactions, Comparative Toxicogenomics Database
Organism: Rattus norvegicus

Interactions in context:
- the compound binds to and results in increased activity of NR1H4 protein (PMID 22918042)

Compound: WAY-362450 (MeSH C540004)
